MIBiG BGC0000047: 10,11-dihydro-8-deoxy-12,13-deepoxy-12,13-dihydrochalcomycin

Organism: Streptomyces sp. KCTC 0041BP (NCBI taxon 201500)
Biosynthetic class: PKS
Locus: AY118081.2
Annotation: completeness unknown, quality questionable.

Compounds
- 10,11-dihydro-8-deoxy-12,13-deepoxy-12,13-dihydrochalcomycin: C34H58O12, 658.3928 Da; SMILES C[C@H]1C[C@H](C(=O)CCCC[C@H]([C@H](OC(=O)/C=C/[C@@H]([C@H]1O[C@H]2[C@@H]([C@H](C[C@H](O2)C)OC)O)C)C)O[C@H]3[C@@H]([C@@H]([C@@H]([C@H](O3)C)O)OC)OC)C; bioactivity: antibacterial, antifungal, cytotoxic; database ids pubchem:102274629

Genes, in cluster order
- ger1 (ABB52538.1): putative transferase protein. predicted role: biosynthetic, additional; domains Carbam_trans_N
- ger2 (ABB52537.1): hypothetical protein
- ger3 (ABB52536.1): hypothetical protein
- ger4 (ABB52535.1): hypothetical protein
- gerO (ABB52534.1): putative oxidoreductase. predicted role: biosynthetic, additional
- gerB (ABB52533.1): 3,4-dehydratase-like protein. predicted role: biosynthetic, additional; domain order Aminotran_1_2
- gerMI (ABB52532.1): sugar-O-methyltransferase
- gerN (ABB52531.1): NDP-4,6-dideoxyhexose-3,4-enoyl reductase
- gerR (ABB52530.1): beta glucosidase
- gerPI (ABB52529.1): cytochrome P-450. predicted role: biosynthetic, additional; domains p450
- gerPII (ABB52528.1): cytochrome P-450. predicted role: biosynthetic, additional; domains p450
- gerG (ABB52527.1): type II thioesterase. predicted role: biosynthetic, additional; domain order Thioesterase
- gerE (ABB52526.1): dTDP-glucose-4,6-dehydratase. predicted role: biosynthetic, additional; domain order NAD_binding_4
- gerD (ABB52525.1): alpha-D-glucose-1-phosphate thymidylyltransferase. predicted role: biosynthetic, additional; domains NTP_transf_3
- gerF (ABB52524.1): NDP-hexose-3-epimerase. predicted role: biosynthetic, additional; domains dTDP_sugar_isom
- gerMII (ABB52523.1): 3-O-methyltransferase
- gerPIII (ABB52539.1): cytochrome P-450. predicted role: biosynthetic, additional; domains p450
- gerH (ABB52540.1): ferredoxin. predicted role: other
- gerKI (ABB52541.1): hexose-4-ketoreductase. predicted role: biosynthetic, additional; domain order NAD_binding_4
- gerMIII (ABB52542.1): O-methyltransferase
- gerTI (ABB52543.1): 6-deoxy-D-allosyltransferase. predicted role: biosynthetic, additional; domains MGT
- gerA (ABB52522.1): 23S rRNA-methyltransferase
- gerSI (AAM81584.2): putative type I polyketide synthase. predicted role: biosynthetic; domain order PKS_KS(Hybrid-KS) - PKS_AT - ACP - PKS_KS(Modular-KS) - PKS_AT - PKS_KR - PKS_PP - PKS_KS(Modular-KS) - PKS_AT - PKS_DH - PKS_KR - PKS_PP - PKS_Docking_Cterm
- gerSII (AAM81585.1): putative type I polyketide synthase. predicted role: biosynthetic; domain order PKS_Docking_Nterm - PKS_KS(Modular-KS) - PKS_AT - PKS_DH - PKS_KR - ACP - PKS_Docking_Cterm
- gerSIII (AAM81586.2): putative type I polyketide synthase. predicted role: biosynthetic; domain order PKS_KS(Modular-KS) - PKS_AT - PKS_DHt - PKS_KR - PKS_PP - PKS_KS(Modular-KS) - PKS_AT - PKS_DH - PKS_ER - PKS_KR - ACP - PKS_Docking_Cterm
- gerSIV (ABB52544.1): putative type I polyketide synthase. predicted role: biosynthetic; domain order PKS_Docking_Nterm - PKS_KS(Modular-KS) - PKS_AT - PKS_KR - PKS_PP - PKS_Docking_Cterm
- gerSV (ABB52545.1): putative type I polyketide synthase. predicted role: biosynthetic; domain order PKS_KS(Modular-KS) - PKS_AT - ACP - Thioesterase
- gerY (ABB52546.1): NDP-hexose-3,4-isomerase. predicted role: biosynthetic, additional
- gerTII (ABB52547.1): chalcosyltransferase. predicted role: biosynthetic, additional; domains MGT
- gerKII (ABB52548.1): 3-oxoacyl-(acyl-carrier-protein)-reductase. predicted role: biosynthetic, additional; domain order PKS_KR
- ger31 (ABB52549.1): putative transcriptional regulator

References: PMID 17053005